# (1R,2S)-ephedrine 1-dehydrogenase
EC 1.1.1.423
Class: Oxidoreductases > Acting on the CH-OH group of donors > With NAD+ or NADP+ as acceptor
Systematic name: (-)-(1R,2S)-ephedrine:NAD+ 1-oxidoreductase
Also called: EDH; ephedrine dehydrogenase

[Reaction]
* (-)-(1R,2S)-ephedrine + NAD+ = (S)-2-(methylamino)-1-phenylpropan-1-one + NADH + H+

[Reactions in KEGG]
* Ephedrine + NAD+ <=> (S)-2-Methylamino-1-phenylpropan-1-one + NADH + H+ (R12560)

[Substrates]
* (-)-(1R,2S)-ephedrine; NAD+

[Products]
* (S)-2-(methylamino)-1-phenylpropan-1-one; NADH; H+

[Comment]
* The enzyme, characterized from the bacterium Arthrobacter sp. TS-15, acts on a broad range of different aryl-alkyl ketones, such as haloketones, ketoamines, diketones, and ketoesters. It exhibits a strict enantioselectivity and accepts various types of aryl groups including phenyl-, pyridyl-, thienyl-, and furyl-rings, but the presence of an aromatic ring is essential for the activity. In addition, the presence of a functional group on the alkyl chain, such as an amine, a halogen, or a ketone, is also crucial. When acting on diketones, it catalyses the reduction of only the keto group closest to the ring, with no further reduction to the diol. cf. EC 1.1.1.422, pseudoephedrine dehydrogenase and EC 1.5.1.18, ephedrine dehydrogenase.

[History]
* EC 1.1.1.423 created 2020, modified 2020

[References]
* Shanati et al. Two enantiocomplementary ephedrine dehydrogenases from Arthrobacter sp. TS-15 with broad substrate specificity. ACS Catal 9:6202-6211 (2019)
* Shanati et al. Enzymes and methods for the stereoselective reduction of carbonyl compounds, oxidation and stereoselective reductive amination - for the enantioselective preparation of alcohol amine compounds. patent (2019)
